Pathway figure: Membrane-trafficking pathways in polarized epithelial cells
Paper: Role of membrane traffic in the generation of epithelial cell asymmetry. Gerard Apodaca, et al. Nat Cell Biol. ;14(12):1235-1243. PMC3771702, F1

Caption: Membrane-trafficking pathways in polarized epithelial cells. Proteins, lipids and fluid are internalized from the apical (step 1a) or basolateral (1b) surfaces, and delivered to apical early endosomes (AEEs) or basolateral early endosomes (BEEs). Cargoes can recycle to the cell surface (2a/b), be delivered to multivesicular bodies (MVBs) (3a/b), from which they will be delivered to lysosomes (not shown), or they can be delivered to the common recycling endosome (CRE; 4a/b). There may be a direct pathway from the AEE to the apical recycling endosome (ARE; 4c). CRE cargoes are shuttled to the basolateral cell surface (5), or delivered to ARE (6), from where they gain access to the apical cell surface (7a). Apical-to-basolateral transcytosis may involve cargo transit from the ARE to CRE (7b). On synthesis in the endoplasmic reticulum (not shown), proteins are delivered by way of the Golgi stacks to the trans-Golgi network (TGN), to take either direct routes to the apical (8) or basolateral (10) surfaces, or indirect routes through the ARE (9) or CRE (11). Endocytic pathways are shown with black arrows; biosynthetic ones with red arrows. The inset shows a magnified view of the apical junctional complex (JC), which is comprised of the zonula occludens (ZO), the zonula adherens (ZA) and the macula adherens (MA).
